Tsn (MGI:MGI:109263)
Organism: Mus musculus
Type: Gene Ontology causal activity model

Annotated activities:
- Tsn has RNA binding; input Nct2; occurs in spermatocyte; occurs in testis [direct assay: PMID 15987823]
- Tsn has RNA binding [direct assay: PMID 11278549]
- Tsn has RNA binding; input Nct1; occurs in spermatocyte; occurs in testis [direct assay: PMID 15987823]
- Tsn has mRNA binding; input Ints10; occurs in spermatocyte; occurs in testis [direct assay: PMID 15987823]
- Tsn has mRNA binding; input Dbil5; occurs in spermatocyte; occurs in testis [direct assay: PMID 15987823]
- Tsn has mRNA binding; input Arsa; occurs in spermatocyte; occurs in testis [direct assay: PMID 15987823]
- Tsn has mRNA binding; input Rnf139; occurs in spermatocyte; occurs in testis [direct assay: PMID 15987823]
- Tsn has protein binding; input Tsnax [physical interaction: PMID 11278549]
Other statements:
- Tsn (located in cytoplasm (part of testis; part of spermatocyte)) [direct assay: PMID 15987823]
- Tsn (located in cytoplasm) [direct assay: PMID 11278549]
- Tsn (located in nucleus (part of testis; part of spermatocyte)) [direct assay: PMID 15987823]
- Tsn (located in nucleus) [direct assay: PMID 11278549]